RHEA:17757: methionine decarboxylase

Enzyme classification: EC 4.1.1.57, methionine decarboxylase
Equation: L-methionine + H(+) = 3-(methylsulfanyl)propanamine + CO2
Participants:
- L-methionine [L-methionine zwitterion]: CHEBI:57844; formula C5H11NO2S, charge 0; SMILES CSCC[C@H]([NH3+])C(=O)[O-]
- H(+) [hydron]: CHEBI:15378; formula H, charge 1; SMILES [H+]
- 3-(methylsulfanyl)propanamine [3-methylthiopropylaminium]: CHEBI:57866; formula C4H12NS, charge 1; SMILES CSCCC[NH3+]
- CO2 [carbon dioxide]: CHEBI:16526; formula CO2, charge 0; SMILES O=C=O
Reaction SMILES (left to right): CSCC[C@H]([NH3+])C(=O)[O-].[H+]>>CSCCC[NH3+].O=C=O
Status: approved, chemically balanced.
Gene Ontology function: GO:0050095 methionine decarboxylase activity
Cross-references: MetaCyc METHIONINE-DECARBOXYLASE-RXN; KEGG R00656
Comment: Published in: Hagion, H. and Nakayama, K. Amino acid metabolism in microorganisms. Part IV. L-Methionine decarboxylase produced by Streptomyces strain. Agric. Biol. Chem. 32 (1968) 727–733. DOI: 10.1271/bbb1961.32.727

Enzymes curated in Swiss-Prot (1 proteins, 1 organisms):
- Streptomyces sp: mdc, L-methionine decarboxylase (A0A0G4DBU7; physiological direction left-to-right; experimental; PMID:28003434, PMID:31959065, PMID:33452696)
